Lipid & Cell Wall Metabolism in Methanosarcina acetivorans C2A
Subsystem of OptFlux repository model iVS941, a genome-scale metabolic model of Methanosarcina acetivorans C2A. It holds 28 reactions and 18 genes.
The model file names no subsystems; reactions are grouped by the subsystem or pathway that their identifiers have in BiGG, VMH, KEGG or MetaCyc, so a group may be only a fragment of its pathway.

reaction | equation | compartment | EC | gene rule | PMID
DPMVD2: diphosphomevalonate decarboxylase 2 | R 5 Diphosphomevalonate + H → CO2 + methyl 3 hydroxyl diphosphate | cytosol | - | - | -
DMATT2: dimethylallyltranstransferase 3 hydroxy | Isopentenyl diphosphate + methyl 3 hydroxyl diphosphate → 3 hydroxy geranyl diphsophate + Diphosphate | cytosol | - | MA_RS03185 | -
GRTT2: geranyltranstransferase 3 hydroxy | 3 hydroxy geranyl diphsophate + Isopentenyl diphosphate → 3 hydroxy farnesyl diphosphate + Diphosphate | cytosol | - | MA_RS03185 or MA_RS09525 or uppS or MA_RS23015 | -
FRTT2: farnesyltranstransferase 3 hyroxy | 3 hydroxy farnesyl diphosphate + Isopentenyl diphosphate → 3 hydroxy geranylgeranyl diphosphate + Diphosphate | cytosol | - | MA_RS03185 or MA_RS21655 or MA_RS09525 or uppS or MA_RS23015 | -
DGGGPS2: 2 O 3’ hydroxy geranyl 3 O geranyl sn glycerol synthase | 3 hydroxy geranylgeranyl diphosphate + S 3 O geranylgeranylglyceryl phosphate → 2 O 3’ hydroxy geranyl 3 O geranyl sn glycerol + Diphosphate | cytosol | - | - | -
CDGGGS2: CDP 2 O 3 hydroxy geranyl 3 O geranyl sn glycerol synthase | 2 O 3’ hydroxy geranyl 3 O geranyl sn glycerol + CTP + H → CDP 2 O 3’ hydroxy geranyl 3 O geranyl sn glycerol + Diphosphate | cytosol | - | - | -
CDGGGPP4: CDP alcohol phosphatidyltransferase glycerol 1 phosphate hydroxy | CDP 2 O 3’ hydroxy geranyl 3 O geranyl sn glycerol + Glycerol 1 phosphate → 2 O 3 hydroxy geranyl 3 O geranyl sn glycerol 1 phospho 3’ sn glycerol phosphate + CMP + H | cytosol | - | MA_RS01410 | -
DGGPGP2: digeranyl sn glycerol 1 phospho 3 sn glycerol phosphatase hydroxy | 2 O 3 hydroxy geranyl 3 O geranyl sn glycerol 1 phospho 3’ sn glycerol phosphate + H2O → 2 O 3 hydroxy geranyl 3 O geranyl sn glycerol 1 phospho 3’ sn glycerol + Phosphate | cytosol | - | MA_RS08155 | -
HATGH: hydroxyarchaetidylglycerol hydrogenase | 2 O 3 hydroxy geranyl 3 O geranyl sn glycerol 1 phospho 3’ sn glycerol + 7 H + 7 Nicotinamide adenine dinucleotide phosphate reduced → 2 O 3’ hydroxy phytanyl 3 O phytanyl sn glycerol 1 phospho 3’’ sn glycerol + 7 Nicotinamide adenine dinucleotide phosphate | cytosol | - | MA_RS03620 or MA_RS03625 or MA_RS07705 or MA_RS20325 | -
CDGGGSAT2: CDP 2 O 3 hydroxy geranyl 3 O geranyl sn glyceroserine O archaetidyltransferase | CDP 2 O 3’ hydroxy geranyl 3 O geranyl sn glycerol + L Serine → 2 O 3’ hydroxy geranyl 3 O geranyl sn glyceroserine + CMP + H | cytosol | - | MA_RS00605 | -
HATSH: hydroxyarchaetidylserine hydrogenase | 2 O 3’ hydroxy geranyl 3 O geranyl sn glyceroserine + 7 H + 7 Nicotinamide adenine dinucleotide phosphate reduced → 2 O 3’ hydroxy phytanyl 3 O phytanyl sn glycero l phosphoserine + 7 Nicotinamide adenine dinucleotide phosphate | cytosol | - | MA_RS03620 or MA_RS03625 or MA_RS07705 or MA_RS20325 | -
HASD: hydroxyarchaetidylserine decarboxylase | 2 O 3’ hydroxy phytanyl 3 O phytanyl sn glycero l phosphoserine + H → 2 O 3’ hydroxy phytanyl 3 O phytanyl sn glycero l phosphoethanolamine + CO2 | cytosol | - | MA_RS00600 | -
CDGGIPT2: CDP digeranyl sn glycero myo inositol 3 phosphatidyltransferase 3 hydroxy | CDP 2 O 3’ hydroxy geranyl 3 O geranyl sn glycerol + myo Inositol → 2 O 3 hydroxy geranyl 3 O geranyl sn glycero 1 phospho myo inositol + CMP + H | cytosol | - | MA_RS02745 | -
HATIH: hydroxyarchaetidylinositol hydrogenase | 2 O 3 hydroxy geranyl 3 O geranyl sn glycero 1 phospho myo inositol + 7 H + 7 Nicotinamide adenine dinucleotide phosphate reduced → 2 O 3 hydroxyl phytanyl 3 O phytanyl sn glycero 1 phospho myo inositol + 7 Nicotinamide adenine dinucleotide phosphate | cytosol | - | MA_RS03620 or MA_RS03625 or MA_RS07705 or MA_RS20325 | -
G1PDH: glycerol 1 phosphate dehydrogenase NAD | Dihydroxyacetone phosphate + H + Nicotinamide adenine dinucleotide reduced ⇌ Glycerol 1 phosphate + Nicotinamide adenine dinucleotide | cytosol | - | MA_RS19205 | -
CDGGGPP3: CDP alcohol phosphatidyltransferase glycerol 1 phosphate | CDP 2 3 digeranylgeranyl sn glycerol + Glycerol 1 phosphate → CMP + 2 3 di O geranyl sn glycerol 1 phospho 3’ sn glycerol phosphate + H | cytosol | - | MA_RS01410 | -
DGGPGP: digeranyl sn glycerol 1 phospho 3 sn glycerol phosphatase | 2 3 di O geranyl sn glycerol 1 phospho 3’ sn glycerol phosphate + H2O → 2 3 di O geranyl sn glycerol 1 phospho 3’ sn glycerol + Phosphate | cytosol | - | MA_RS08155 | -
ATGH: archaetidylglycerol hydrogenase | 2 3 di O geranyl sn glycerol 1 phospho 3’ sn glycerol + 8 H + 8 Nicotinamide adenine dinucleotide phosphate reduced → 2 3 di O phytanyl sn glycerol 1 phospho 3’ sn glycerol + 8 Nicotinamide adenine dinucleotide phosphate | cytosol | - | MA_RS03620 or MA_RS03625 or MA_RS07705 or MA_RS20325 | -
GGGPS: geranylgeranylglyceryl phosphate synthase | Geranylgeranyl diphosphate + Glycerol 1 phosphate → S 3 O geranylgeranylglyceryl phosphate + Diphosphate | cytosol | - | MA_RS20705 | -
DGGGPS: digeranylgeranylglyceryl phosphate synthase | Geranylgeranyl diphosphate + S 3 O geranylgeranylglyceryl phosphate → digeranylgeranylglyceryl phosphate + Diphosphate | cytosol | - | - | -
CDGGGS: CDP 2 3 di O geranylgeranyl sn glycerol synthase | CTP + digeranylgeranylglyceryl phosphate + H → CDP 2 3 digeranylgeranyl sn glycerol + Diphosphate | cytosol | - | - | -
CDGGGSAT: CDP 2 3 di O geranylgeranyl sn glyceroserine O archaetidyltransferase | CDP 2 3 digeranylgeranyl sn glycerol + L Serine → CMP + 2 3 di O geranylgeranyl sn glyceroserine + H | cytosol | - | MA_RS00605 | -
ATSH: archaetidylserine hydrogenase | 2 3 di O geranylgeranyl sn glyceroserine + 8 H + 8 Nicotinamide adenine dinucleotide phosphate reduced → 2 3 O phytanyl sn glycero 1 phosphoserine + 8 Nicotinamide adenine dinucleotide phosphate | cytosol | - | MA_RS03620 or MA_RS03625 or MA_RS07705 or MA_RS20325 | -
ASD: archaetidylserine decarboxylase | 2 3 O phytanyl sn glycero 1 phosphoserine + H → CO2 + 2 3 O phytanyl sn glycero 1 phosphoethanolamine | cytosol | - | MA_RS00600 | -
CDGGIPT: CDP digeranyl sn glycero myo inositol 3 phosphatidyltransferase | CDP 2 3 digeranylgeranyl sn glycerol + myo Inositol → CMP + 2 3 di O geranyl sn glycero 1 phospho myo inositol + H | cytosol | - | MA_RS02745 | -
ATIH: archaetidylinositol hydrogenase | 2 3 di O geranyl sn glycero 1 phospho myo inositol + 8 H + 8 Nicotinamide adenine dinucleotide phosphate reduced → 2 3 O phytanyl sn glycero 1 phospho myo inositol + 8 Nicotinamide adenine dinucleotide phosphate | cytosol | - | MA_RS03620 or MA_RS03625 or MA_RS07705 or MA_RS20325 | -
AGAIAGT: archaeatidylinositol N acetylglucosaminyltransferase | 2 3 O phytanyl sn glycero 1 phospho myo inositol + UDP N acetyl D glucosamine → N Acetyl D glucosaminyl archaetidylinositol + H + UDP | cytosol | - | MA_RS04165 | -
AGAID: N acetylglucosaminylarchaeatidylinositol deacetylase | N Acetyl D glucosaminyl archaetidylinositol + H2O → Acetate + glucosaminyl archaetidyl myo inositol | cytosol | - | MA_RS05170 | -